Kinetic measurements of one enzymatic reaction
Bjerkandera adusta: versatile peroxidase (EC 1.11.1.16). Source: A study on reducing substrates of manganese-oxidizing peroxidases from Pleurotus eryngii and Bjerkandera adusta (PMID 9654123).
  - forward direction; rate law Michaelis-Menten; pH 3.5; concentration(H2O2) 0.0001 M, Km(Ferulate) 1.9e-05 M, Vmax 0.0003667 mol s^-1 g^-1
Lupinus albus: peroxidase (EC 1.11.1.7). Source: A biochemical and molecular characterization of LEP1, an extensin peroxidase from lupin (PMID 12882982).
  - forward direction; tissue leaf; pH 5, 25 °C; Km(Ferulate) 0.0009 M, Vmax 113.5 mol s^-1 g^-1, concentration(H2O2) 0.005 M
Phanerochaete chrysosporium: lignin peroxidase (EC 1.11.1.14).
  - forward direction; rate law Michaelis-Menten; pH 3.5; concentration(H2O2) 0.0003 M, concentration(Ferulate) 0 to 0.002 M, Km(Ferulate) 0.0001 ± 1e-05 M, concentration(unknown compound) 2e-07 M, kcat 38 ± 1 s^-1
Phanerochaete chrysosporium: lignin peroxidase (EC 1.11.1.14). Source: Mechanistic features of lignin peroxidase-catalyzed oxidation of substituted phenols and 1,2-dimethoxyarenes (PMID 12857756).
  - forward direction; rate law Michaelis-Menten; pH 3.5; concentration(H2O2) 1e-06 M, concentration(unknown compound) 5e-07 M, kcat 16 ± 1 s^-1, concentration(Ferulate) 0 to 0.001 M, Km(Ferulate) 2.8e-05 ± 4e-06 M
Pleurotus eryngii: versatile peroxidase (EC 1.11.1.16), vpl2 (O94753). Source: A study on reducing substrates of manganese-oxidizing peroxidases from Pleurotus eryngii and Bjerkandera adusta (PMID 9654123).
  - forward direction; rate law Michaelis-Menten; pH 3.5; concentration(H2O2) 0.0001 M, Km(Ferulate) 1e-05 M, Vmax 0.0003667 mol s^-1 g^-1

Reaction: H2O2 + Ferulate <-> 2 H2O + Oxidized donor (SABIO-RK)
MetaNetX Reaction: MNXR132944